Enzyme: 3-hydroxypropionate dehydrogenase (NADP+)
EC 1.1.1.298
Class: Oxidoreductases > Acting on the CH-OH group of donors > With NAD+ or NADP+ as acceptor
Systematic name: 3-hydroxypropanoate:NADP+ oxidoreductase
Also called: 3-hydroxypropanoate dehydrogenase (NADP+); 3-hydroxypropionate:NADP+ oxidoreductase

[Reaction]
* 3-hydroxypropanoate + NADP+ = malonate semialdehyde + NADPH + H+

[Reactions in KEGG]
* 3-Hydroxypropanoate + NADP+ <=> 3-Oxopropanoate + NADPH + H+ (R09289)

[Substrates]
* 3-hydroxypropanoate; NADP+

[Products]
* malonate semialdehyde; NADPH; H+

[Pathways]
* Carbon fixation pathways in prokaryotes (map00720)
* Metabolic pathways (map01100)
* Microbial metabolism in diverse environments (map01120)

[Comment]
* Catalyses the reduction of malonate semialdehyde to 3-hydroxypropanoate, a key step in the 3-hydroxypropanoate and the 3-hydroxypropanoate/4-hydroxybutanoate cycles, autotrophic CO2 fixation pathways found in some green non-sulfur phototrophic bacteria and archaea, respectively [1,2]. The enzyme from Chloroflexus aurantiacus is bifunctional, and also catalyses the upstream reaction in the pathway, EC 1.2.1.75 [3]. Different from EC 1.1.1.59 [3-hydroxypropionate dehydrogenase (NAD+)] by cofactor preference.

[Orthologs]
* malonyl-CoA reductase / 3-hydroxypropionate dehydrogenase (NADP+) (mcr, K14468)
* 3-hydroxypropionate dehydrogenase (NADP+) (K15039)

[History]
* EC 1.1.1.298 created 2009

[References]
* Strauss G and Fuchs G. Enzymes of a novel autotrophic CO2 fixation pathway in the phototrophic bacterium Chloroflexus aurantiacus, the 3-hydroxypropionate cycle. Eur J Biochem 215:633-43 (1993) PMID:8354269
* Berg IA et al. A 3-hydroxypropionate/4-hydroxybutyrate autotrophic carbon dioxide assimilation pathway in Archaea. Science 318:1782-6 (2007) PMID:18079405
* Hugler M et al. Malonyl-coenzyme A reductase from Chloroflexus aurantiacus, a key enzyme of the 3-hydroxypropionate cycle for autotrophic CO(2) fixation. J Bacteriol 184:2404-10 (2002) PMID:11948153
